1,6,6-Trimethyl-2,7-dioxabicyclo[3.2.2]nonan-3-one (cpd02874) in ModelSEED biochemistry

formula C10H16O3, charge 0, mass 184.0; SMILES CC12CCC(CC(=O)O1)C(C)(C)O2; InChIKey KAUZXNDCPVMFCH-UHFFFAOYSA-N

Synonyms: 1,6,6-trimethyl-2,7-dioxabicyclo(3,2,2)nonan-3-one; 1,6,6-trimethyl-2,7-dioxabicyclo-[3.2.2]nonan-3-one; 1,6,6-trimethyl-2,7-dioxobicyclo-(3,2,2)nonan-3-one

KEGG C04718; MetaCyc CPD-788; ChEBI 29064

Formed in:
- NADPH + O2 + H+ + 6-Oxocineole => H2O + NADP + 1,6,6-Trimethyl-2,7-dioxabicyclo[3.2.2]nonan-3-one (rxn02148, EC 1.14.13.51)
Consumed in:
- H2O + 1,6,6-Trimethyl-2,7-dioxabicyclo[3.2.2]nonan-3-one <=> 4,5-Dihydro-5,5-dimethyl-4-(3-oxobutyl)furan-2(3H)-onehexanoate (rxn06732)
- 1,6,6-Trimethyl-2,7-dioxabicyclo[3.2.2]nonan-3-one => 4,5-Dihydro-5,5-dimethyl-4-(3-oxobutyl)furan-2(3H)-one (rxn11611)